Compound: Methylenedioxycinnamic acid
KEGG compound C18077
Also called: MDCA

[Properties]
* Formula: C10H8O4
* Exact mass: 192.0423
* Mol weight: 192.1681

[Cross-references]
* PubChem: 96024294
* ChEBI: 81482
* NIKKAJI: J505.004I
